A microbial biotransformation rule
Aerobic Likelihood: Neutral
EAWAG-BBD Reaction(s):
- (+)-Camphor (CC1(C)C2CCC1(C)C(=O)C2) + NADH + H+ + O2 => 5-exo-Hydroxycamphor (CC1(C)C2CC(=O)C1(C)C[C@@H]2O) + NAD+ + H2O; catalysed by camphor 5-monooxygenase (EC 1.14.15.1); reference: Poulos TL, Raag R. FASEB J (1992) 6(2): 674-9.
Similarities:
bt0242: secondary Aliphatic --> secondary Alcohol

Rule bt0267: (+)-Camphor derivative -> 5-exo-Hydroxycamphor derivative.